Class: G protein-coupled receptor

Ligands:
dimethylethylamine (agonist, full agonist; pEC50 6.2; mouse; PMID 17088868)
trimethylamine (agonist, full agonist; pEC50 6.5; mouse; PMID 16878137)

Target: TAAR5
Family: TAAR2, TAAR3, TAAR4p, TAAR5, TAAR6, TAAR8, TAAR9
Genes: human TAAR5; mouse Taar5; rat Taar5